MSN: pathway-derived functional interactions
Reactome functional interaction network. Organism: Homo sapiens.

MSN is acted on by [activation] OTOG, OTOGL, ROCK1, ROCK2, STRC.
MSN is functionally linked, without direction, to [same complex] CAPZA1, CAPZA2, CAPZB, CASK, CDH23, CIB2, CLIC5, EPB41L1, EPB41L3, EPS8, EPS8L2, ESPN, ESPNL, EZR, FSCN2, GRXCR1, GRXCR2, GSN, LHFPL5, MPP1, MYH9, MYO15A, MYO1C, MYO3A, MYO3B, MYO7A, PCDH15, PJVK, PLS1, RDX, RIPOR2, SPTAN1, SPTBN1, TMC1, TMC2, TMIE, TPRN, TRIOBP, TWF1, TWF2, USH1C, USH1G, WHRN, XIRP2.